Participants:
- (2E,6E,10E,14E)-geranylfarnesyl diphosphate [all-trans-pentaprenyl diphosphate(3−)]: CHEBI:57907; formula C25H41O7P2, charge -3; SMILES CC(C)=CCC/C(C)=C/CC/C(C)=C/CC/C(C)=C/CC/C(C)=C/COP(=O)([O-])OP(=O)([O-])[O-]
- astellifadiene: CHEBI:172939; formula C25H40, charge 0; SMILES C=C(C)[C@H]1CC[C@@]2(C)CC[C@]3(C)C[C@@H]4C[C@](C)(C/C=C\3[C@H]12)CC[C@@H]4C
- diphosphate [diphosphate(3−)]: CHEBI:33019; formula HO7P2, charge -3; SMILES O=P([O-])([O-])OP(=O)([O-])O
Reaction SMILES (left to right): CC(C)=CCC/C(C)=C/CC/C(C)=C/CC/C(C)=C/CC/C(C)=C/COP(=O)([O-])OP(=O)([O-])[O-]>>[H][C@]12C[C@](C)(C/C=C3\[C@](C)(CC[C@]4(C)CC[C@H](C(=C)C)[C@@]34[H])C1)CC[C@@H]2C.O=P([O-])([O-])OP(=O)([O-])O
Status: approved, chemically balanced.

Enzymes curated in Swiss-Prot (1 proteins, 1 organisms):
- Emericella variicolor (Aspergillus stellatus): EvAS, Astellifadiene synthase (A0A169T193; physiological direction left-to-right; experimental; PMID:27038368)

Literature: PMID:27038368

These participants make up RHEA:78399: (2E,6E,10E,14E)-geranylfarnesyl diphosphate = astellifadiene + diphosphate
